Glycolysis in Saccharolobus islandicus (strain M.16.27) (Sulfolobus islandicus)

Class: Carbohydrate degradation

Sub-pathway: pyruvate from D-glyceraldehyde 3-phosphate
Step 1 of 5: Glyceraldehyde-3-phosphate dehydrogenase, gene gap (M1627_1697), UniProt C3N6F0, EC 1.2.1.59
  D-glyceraldehyde 3-phosphate + phosphate + NADP(+) = (2R)-3-phospho-glyceroyl phosphate + NADPH + H(+) [RHEA:10296]
  D-glyceraldehyde 3-phosphate + phosphate + NAD(+) = (2R)-3-phospho-glyceroyl phosphate + NADH + H(+) [RHEA:10300]
  Location: Cytoplasm
  Evidence for the pathway: by sequence model
Step 3 of 5: 2,3-bisphosphoglycerate-independent phosphoglycerate mutase, gene apgM (M1627_1803), UniProt C3MZ46, EC 5.4.2.12
  (2R)-2-phosphoglycerate = (2R)-3-phosphoglycerate [RHEA:15901]
  Function: Catalyzes the interconversion of 2-phosphoglycerate and 3-phosphoglycerate.
  Evidence for the pathway: by sequence model
Step 4 of 5: Enolase, gene eno (M1627_1358), UniProt C3N5G6, EC 4.2.1.11
  (2R)-2-phosphoglycerate = phosphoenolpyruvate + H2O [RHEA:10164]
  Cofactors: Mg(2+)
  Location: Cytoplasm. Secreted. Cell surface
  Function: Catalyzes the reversible conversion of 2-phosphoglycerate (2-PG) into phosphoenolpyruvate (PEP). It is essential for the degradation of carbohydrates via glycolysis.
  Evidence for the pathway: by sequence model
